YAP promotes cancer cell survival and resistance to RAF-MEK-targeting agents
The Hippo effector YAP regulates the response of cancer cells to MAPK pathway inhibitors. Luping Lin, et al. Mol Cell Oncol. 2016 Jan;3(1):e1021441. PMC4845171, F1

YAP promotes cancer cell survival and resistance to RAF-MEK-targeting agents. The figure shows a schematic of the role of YAP in BRAF- and RAS-mutant tumor cells and areas for future exploration, such as the basis of molecular crosstalk and co-regulation of target genes between YAP and the RAS-RAF-MEK-ERK (MAPK) pathway. MAPK, mitogen activated protein kinase; YAP, yes-associated protein.

Automatic matches of the figure's words to Homo sapiens gene names (unchecked): BRAF, KRAS, HRAS, NRAS, ZHX2, ARAF, RAF1, MAP2K7, MAP2K1, MAP2K2, EPHB2, MAPK1, MAPK3, YAP1
